Regulon: CitT regulon
Species: Oceanobacillus iheyensis HTE831
Database: RegPrecise 3
Biological process: Citrate utilization
Effector: Citrate
Regulator family: CitB
Regulator locus tag: OB3250
Regulog: CitT - Bacillales
Regulator type: Transcription factor
Regulation mode: activator
Size: 3 genes in 1 operons
Method: comparative genomics reconstruction; positions are relative to the first gene's start codon

Regulated operons:
- tctC-tctA-tctA. Site: TGAACAAAAAGAACAAAA at -118 (score 4.7). Genes: tctC (OB3249): Predicted citrate transport protein TctC; tctA (OB3248): Predicted citrate transport protein TctB; tctA (OB3247): Predicted citrate transport membrane protein TctA.
